Organism: Homo sapiens
Source: UniProt family, family

Members (2):
RPS27, RPS27L

Category: Eukaryotic ribosomal protein eS27